Pathway figure: Effect of copper on ferroptosis
Paper: Copper metabolism and cuproptosis: broad perspectives in the treatment of hepatocellular carcinoma. Jiale Liang, et al. Front Oncol. 2025;15(NA). PMC12343259, F3
Text mining of the figure suggests these Homo sapiens genes: TF, TFRC, STEAP3, GPX4, TAX1BP1, SLC3A2, SLC7A11
Text mining of the figure suggests these Mus musculus genes: Tfrc, Steap3, Gpx4, Tax1bp1, oh, Slc3a2, Slc7a11

Caption: The effect of copper on ferroptosis. The circulating apoprotein TF binds to the TFRC and facilitates the endocytosis of Fe3+. This is followed by the conversion of Fe3+ to Fe2+ in endosomes, which is mediated by STEAP3. OH is produced via the Fenton reaction, which, in turn, leads to lipid peroxidation and the phenomenon known as “ferroptosis”. Meanwhile, copper can facilitate the Fenton reaction, leading to the formation of PLOOH and, consequently, ferroptosis. Cu+ directly binds to the C107 and C148 cysteine residues of the GPX4 protein, inducing its aggregation. These aggregates are subsequently recognized by the autophagy receptor TAX1BP1 and degraded via the autophagy pathway, with ferroptosis occurring in response to autophagy. TF, transferrin; TFRC, transferrin receptor; STEAP3, six transmembrane epithelial antigen 3; OH, hydroxyl radicals; PLOOH, phospholipid hydroperoxides; GPX4, glutathione peroxidase 4; TAX1BP1, tax1-binding protein 1
